SNP in starch biosynthesis genes associated with nutritional and functional properties of rice
SNP in starch biosynthesis genes associated with nutritional and functional properties of rice. Ardashir Kharabian-Masouleh, et al. Sci Rep. 2012;2:557. PMC3412280, F2

. Simplified pathway of starch synthesis in rice and interaction with starch properties.
